EC 2.4.2.B16: protein-long-chain fatty-acyl-lysine deacylase (NAD+) (BRENDA)
Reaction: NAD+ + [protein]-N6-palmitoyl-L-lysine = nicotinamide + [protein]-L-lysine + 2'-O-palmitoyl-ADP ribose
Class: Transferases > Glycosyltransferases > Pentosyltransferases
Synonyms: protein-long-chain fatty-acyl-lysine deacylase, Sir2A, Sir2Af2, SIRT6, sirtuin 6, sirtuin-6